LYPLA2 (lysophospholipase II)
Signalling relations curated in SPIKE. Organism: Homo sapiens.

- Interacts with: SCMH1 (IP) [PMID 16169070, 16713569]; MED31 (IP) [PMID 16169070]; DKC1 (IP) [PMID 16169070]